Organism: Escherichia coli K-12 MG1655
Source: EcoCyc 27.1

Reaction steps:
1. a [biotin carboxyl-carrier protein]-L-lysine + biotin + ATP => diphosphate + AMP + a [biotin carboxyl-carrier protein]-N6-biotinyl-L-lysine + H+ (EC 6.3.4.15)
   enzyme: biotin-[acetyl-CoA-carboxylase] ligase, encoded by birA (b3973); cofactors: Mg2+; activated by ATP; evidence: experimental, PMID 11714929, 7024555, 8631788
2. 2 [biotin carboxyl-carrier protein]-N6-biotinyl-L-lysine => a [biotin carboxyl-carrier-protein dimer]-N6-biotinyl-L-lysine (spontaneous)
3. a [biotin carboxyl-carrier-protein dimer]-N6-biotinyl-L-lysine + hydrogen carbonate + ATP => phosphate + a [carboxyl-carrier protein dimer]-N6-carboxybiotinyl-L-lysine + ADP + H+ (EC 6.3.4.14)
   enzyme: biotin carboxylase, encoded by accC (b3256); inhibited by phosphonoacetate (noncompetitive), phosphonoacetate (competitive), biotin (noncompetitive); evidence: experimental, PMID 4154091. Note: The acetyl-CoA carboxylase complex is composed of four different subunits. One of which, biotin carboxylase, mediates the first step of the acetyl-CoA carboxylase reaction. The overall reaction takes place in two distinct half-reactions, with a carboxyltransferase carrying out the second half [PMID 1682920, 8246839].
   follows step 4
4. acetyl-CoA + a [carboxyl-carrier protein dimer]-N6-carboxybiotinyl-L-lysine => malonyl-CoA + a [biotin carboxyl-carrier-protein dimer]-N6-biotinyl-L-lysine (EC 2.1.3.15)
   enzyme: acetyl-CoA carboxyltransferase, encoded by accD (b2316) + accA (b0185); inhibited by dethiobiotin (noncompetitive), a pyrrolidine dione, moiramide B (competitive), an acyl-[acp]; Km acetyl-CoA 18 µM, malonyl-CoA 100 µM, a [biotin carboxyl-carrier-protein dimer]-N6-biotinyl-L-lysine 450 µM, malonyl-CoA 40 µM; evidence: experimental, PMID 19965770, 9668099, 10542197, 11157970, 11883946, 16707089. Note: The enzyme was first purified from E. coli B [PMID 4868901, 4901473, 4942182, 4154089, 4154091]. The reaction is reversible in vitro and is usually assayed in the decarboxylation direction, but it proceeds in the direction of malonyl-CoA production in vivo. A bisubstrate analog inhibitor has been synthesized and tested [PMID 11883946].  Acetyl-CoA carboxylase is inhibited by acylated derivatives of ACP. The inhibition is of a mixed type, i.e. a combination of competitive and noncompetitive inhibition. The competitive nature of the inhibition suggests an interaction with the acetyl-CoA binding site. This in turn suggests that the acyl-ACP is binding with the acetyl-CoA carboxyltransferase component of the enzyme complex. [PMID 11157970]

Genes (4): birA, accC, accD, accA

This is the pathway biotin-carboxyl carrier protein assembly

Identifier: PWY0-1264
Synonyms: BCCP assembly
Pathway class: Fatty Acids and Lipids Biosynthesis
Evidence: experimental

Summary:
The enzyme acetyl-CoA carboxylase complex is one of the key enzymes in the biosynthesis of fatty acids (see superpathway of fatty acid biosynthesis initiation). The enzyme belongs to the family of enzymes that catalyze the intermolecular transfer of carboxyl groups via the transient formation of a carboxyphosphate intermediate covalently linked to a biotin prosthetic group [PMID 15749055].

The E. coli enzyme complex is composed of two catalytic units and one carrier protein, encoded by four different genes. The catalytic units are biotin carboxylase (BC), a homodimer encoded by the accC gene, and acetyl-CoA carboxylase complex (ACCT), an α2β2 tetramer, encoded by the accA and accD genes. The carrier protein is the biotin carboxyl carrier protein (dimer) (BCCP), a homodimer encoded by the accB gene.

The BCCP monomer is biotinylated by the enzyme biotin-[acetyl-CoA-carboxylase] ligase. Following dimerization of the biotinylated monomers, biotin carboxylase (BC) catalyzes the addition of CO2 to the carrier protein dimer, forming a [carboxyl-carrier protein dimer]-N6-carboxybiotinyl-L-lysine (carboxy-BCCP). a [carboxyl-carrier protein dimer]-N6-carboxybiotinyl-L-lysine in turn is the substrate for ACCT, which transfers the carboxy group to acetyl-CoA, resulting in the formation of malonyl-CoA and the regeneration of biotin carboxyl carrier protein (dimer). Both biotinylation and carboxylation of the carrier protein require ATP, while the last step, transfer of the carboxy group to acetyl-CoA, does not [PMID 15749055].
